Reaction: (R)-2,3-Dihydroxy-3-methylpentanoate <-> H2O + (S)-3-Methyl-2-oxopentanoate (SABIO-RK)
Pathways: 2-Oxocarboxylic acid metabolism; Biosynthesis of amino acids; Biosynthesis of secondary metabolites; Metabolic pathways; Valine, leucine and isoleucine biosynthesis
KEGG Reaction: R05070